Pathway figure: Differential Expression of miR-145 in Children with Kawasaki Disease
Paper: Differential Expression of miR-145 in Children with Kawasaki Disease. Chisato Shimizu, et al. PLoS One. 2013;8(3):e58159. PMC3590129, Figure 7
Candidate Homo sapiens genes, from OCR of the figure and alias matching: TGFBR1, TGFBR2, SMAD2, SMAD3, SMAD4, KRAS, RHOA

Caption: Higher miTG score is illustrated by larger font. The miTG score is a prediction score based on binding behavior, which includes free energy calculations, between miR driver sequence in the 5′ and 3′UTR sequences of the target gene and the degree of conservation in other species.
